AMP biosynthesis via de novo pathway in Chlorobium chlorochromatii (strain CaD3)

Class: Purine metabolism

Sub-pathway: AMP from IMP
Step 1 of 2: Adenylosuccinate synthetase, gene purA (Cag_1816), UniProt Q3APK8, EC 6.3.4.4
  IMP + L-aspartate + GTP = N(6)-(1,2-dicarboxyethyl)-AMP + GDP + phosphate + 2 H(+) [RHEA:15753]
  Cofactors: Mg(2+)
  Location: Cytoplasm
  Evidence for the pathway: by sequence model
